Organism: Burkholderia
Source: RegPrecise 3
Regulator type: Transcription factor
Regulation mode: activator (repressor)
Genomes: Burkholderia xenovorans LB400 (6 genes); Burkholderia cepacia AMMD (6 genes); Burkholderia phymatum STM815 (10 genes); Burkholderia sp. 383 (6 genes)
Most common sites: AGTGGTCATACCAGT, ACTGGTATGACCACT, AGTGGTCGTACCAGT, ACTGGTACGACCACT, CGTGGTCGTACCAGT, ACTGGTACGACCACG

Regulated gene orthologs, most conserved first:
- glcC (Glycolate utilization operon transcriptional activator GlcC): 4 of 4 genomes (Bxe_A2218, Bamb_4937, Bphy_7453, Bcep18194_B0034)
- glcE (Glycolate dehydrogenase (EC 1.1.99.14), FAD-binding subunit GlcE): 4 of 4 genomes (Bxe_A2220, Bamb_4939, Bphy_7455, Bcep18194_B0032)
- glcF (Glycolate dehydrogenase (EC 1.1.99.14), iron-sulfur subunit GlcF): 4 of 4 genomes (Bxe_A2221, Bamb_4940, Bphy_7456, Bcep18194_B0031)
- glcG (Hypothetical protein GlcG in glycolate utilization operon): 4 of 4 genomes (Bxe_A2222, Bamb_4941, Bphy_6609, Bcep18194_B0030)
- glcB (Malate synthase G (EC 2.3.3.9)): 4 of 4 genomes (Bxe_A2223, Bamb_4942, Bphy_6610, Bcep18194_B0029)
- glcD (Glycolate dehydrogenase (EC 1.1.99.14), subunit GlcD): 3 of 4 genomes (Bxe_A2219, Bamb_4938, Bphy_7454)

Regulog: GlcC - Burkholderia
Biological process: Glycolate utilization
Effector: Glycolate
Regulator family: GntR/Others
